Ortholog: quinol---cytochrome c reductase iron-sulfur subunit, bacillus type
KEGG ortholog K03886
Symbol: qcrA
EC: 7.1.1.8

Pathways
  Oxidative phosphorylation (map00190)
  Metabolic pathways (map01100)

Modules
  Cytochrome bc1 complex respiratory unit (M00151)

Functional classification
  Enzymes > 7. Translocases > 7.1  Catalysing the translocation of protons > 7.1.1  Linked to oxidoreductase reactions > 7.1.1.8  quinol---cytochrome-c reductase

Genes in model organisms
  Bacillus subtilis subsp. subtilis 168: qcrA

Cross-references
  COG: COG0723

References
  Sone N et al. Bacillus stearothermophilus qcr operon encoding rieske FeS protein, cytochrome b6, and a novel-type cytochrome c1 of quinol-cytochrome c reductase. J Biol Chem 271:12457-62 (1996) PMID:8647852
  Yu J and Le Brun NE. Studies of the cytochrome subunits of menaquinone:cytochrome c reductase (bc complex) of Bacillus subtilis. Evidence for the covalent attachment of heme to the cytochrome b subunit. J Biol Chem 273:8860-6 (1998) PMID:9535866
